RBBP8 (Homo sapiens): relations recorded in Comparative Toxicogenomics Database
Pathway Commons computed the links between genes from records about chemicals. Many just mean that two genes share a chemical or a treatment in the cited papers.

RBBP8 controls expression of ATM.
RBBP8 has its expression controlled by CYP3A4 [PMID 33884520].
RBBP8 has its state changed by ABCB1 [PMID 15861398, 22832221]; ABCG2 [PMID 19232821, 22832221]; AKR1B1 [PMID 22832221, 37257577]; SLC22A4 [PMID 22832221, 37453608]; SLC22A5 [PMID 22832221, 37453608]; SLC29A4 [PMID 22832221, 37453608]; SLC9A1 [PMID 22832221].
RBBP8 is affected by (-)-demecolcine [PMID 23649840]; 17alpha-ethynylestradiol [PMID 26865667]; 17beta-estradiol [PMID 15757668, 18260696, 19167446, 19619570, 20660070, 23019147 and 5 more]; 2,3,7,8-tetrachlorodibenzodioxine [PMID 19619570, 19770486, 19933214, 20106945, 21632981, 22574217]; 2,3-dimethoxynaphthalene-1,4-dione [PMID 19031421]; 2-methylcholine [PMID 21179406]; Enterolactone [PMID 19167446]; FR900359 [PMID 37730182]; Resveratrol [PMID 19167446]; Vincristine [PMID 23649840]; aflatoxin M1 [PMID 30928695]; all-trans-retinoic acid [PMID 23724009]; amiodarone [PMID 19774075]; aristolochic acid A [PMID 33212167]; benzo[a]pyrene [PMID 32234424]; bisphenol A [PMID 22576693, 25181051, 28711546, 31601247, 36828454]; bromoacetate [PMID 19753638]; cadmium dichloride [PMID 26472689]; caffeine [PMID 35688186]; calcitriol [PMID 21592394]; clomiphene [PMID 26865669]; copper(II) oxide [PMID 22077320]; copper(II) sulfate [PMID 19549813]; coumarin [PMID 35688186]; coumestrol [PMID 19167446].
RBBP8 is affected by cyclosporin A [PMID 20106945, 25562108, 27989131]; daidzein [PMID 15757668]; dicrotophos [PMID 28302478]; doxorubicin [PMID 22832221, 36634904]; estrogen [PMID 15473135]; estrone [PMID 26865669]; ethanol [PMID 29432896]; fulvestrant [PMID 26865669]; genistein [PMID 15757668, 21048042, 23019147, 26865667, 26865669]; hexestrol [PMID 26865669]; lead(0) [PMID 28903495]; mestranol [PMID 26865669]; oxybenzone [PMID 36581016]; phenobarbital [PMID 19159669, 23091169]; phorbol 13-acetate 12-myristate [PMID 19031421]; pinosylvin [PMID 23333577]; progesterone [PMID 20660070]; quercetin [PMID 21632981]; raloxifene hydrochloride [PMID 26865669]; sunitinib [PMID 31533062]; tert-butyl hydroperoxide [PMID 15336504]; testosterone [PMID 21592394]; trichostatin A [PMID 23770000]; valproic acid [PMID 24935251, 27188386]; zearalenone [PMID 36828454].
RBBP8 is in a complex with ATM; BRCA1 [PMID 10196224, 11751867, 16391231, 16843262, 17525340]; E2F1.